# 2,4'-dihydroxyacetophenone oxidoreductase (C-C-bond-cleaving)
KEGG reaction R01305

## Equation
4-Hydroxyphenacyl alcohol + Oxygen <=> 4-Hydroxybenzoate + Formate

## Compounds
Oxygen (C00007, O2)
Formate (C00058, CH2O2)
4-Hydroxybenzoate (C00156, C7H6O3)
4-Hydroxyphenacyl alcohol (C13635, C8H8O3)

## Substrate-product pairs
4-Hydroxybenzoate / 4-Hydroxyphenacyl alcohol (RC00415)
Formate / 4-Hydroxyphenacyl alcohol (RC01565)

## Pathways
Bisphenol degradation (map00363)
Microbial metabolism in diverse environments (map01120)

## Enzymes
2,4'-dihydroxyacetophenone dioxygenase (EC 1.13.11.41)

## Orthologs
2,4'-dihydroxyacetophenone dioxygenase (dad, K05913)

## Cross-references
RHEA: 24419
